A biosynthetic gene cluster
Organism: Phyllosticta cirsii (NCBI taxon 1986016)
Biosynthetic class: NRPS, Type I; PKS
Locus: KY682688.1
Annotation: completeness unknown, quality questionable.

Genes, in cluster order
- phyL9 (ARP51720.1): NAD/FAD monooxygenase. predicted role: other
- phyL8 (ARP51719.1): 2-oxoglutarate/FeII oxygenase. predicted role: biosynthetic, additional; domains 2OG-FeII_Oxy
- phyL7 (ARP51718.1): SAM-dependent O-methyl transferase. predicted role: biosynthetic, additional
- phyL6 (ARP51717.1): cytochrome P450. predicted role: biosynthetic, additional; domains p450
- phyL5 (ARP51713.1): NADP dependent very-long-chain 3-oxoacyl-CoA reductase. predicted role: biosynthetic, additional
- phyL4 (ARP51714.1): NADP-dependent dehydrogenase /enoyl-reductase. predicted role: biosynthetic, additional; domain order PKS_ER
- phyL3 (ARP51716.1): toxin efflux transporter MFS. predicted role: transport
- phyL2 (ARP51715.1): zinc-finger transcription factor
- phyL1 (ARP51712.1): FAD oxidoreductase. predicted role: biosynthetic, additional
- phyS (ARP51711.1): PKS-NRPS hybrid protein. predicted role: biosynthetic; domain order PKS_KS(Iterative-KS) - PKS_AT - PKS_DH - cMT - PKS_KR - PKS_PP - Condensation_LCL - AMP-binding - PP-binding - TD

References: PMID 28467083, doi:10.1016/j.taap.2011.03.027

This cluster makes phyllostictine A, phyllostictine B (MIBiG BGC0001741).

Compounds
- phyllostictine A: C17H27NO5, 325.1889 Da; SMILES CCN1C(=O)\C2=C3/CO[C@](OC)([C@H]3O)[C@@H](O)CCCCC[C@@]12C; bioactivity: cytotoxic at 8.0 micromolar; database ids npatlas:NPA016308
- phyllostictine B: C15H23NO5, 297.1576 Da; SMILES CCN1C(=O)\C2=C3/CO[C@](OC)([C@H]3O)[C@@H](O)CCC[C@@]12C; bioactivity: cytotoxic at 17.0 micromolar; database ids npatlas:NPA07656